Pathway: 1,4-dihydroxy-2-naphthoate biosynthesis
Organism: Bacillus cytotoxicus (strain DSM 22905 / CIP 110041 / 391-98 / NVH 391-98)

Class: Quinol/quinone metabolism

Sub-pathway: 1,4-dihydroxy-2-naphthoate from chorismate
Step 2 of 7: 2-succinyl-5-enolpyruvyl-6-hydroxy-3-cyclohexene-1-carboxylate synthase, gene menD (Bcer98_3493), UniProt A7GU91, EC 2.2.1.9
  isochorismate + 2-oxoglutarate + H(+) = 5-enolpyruvoyl-6-hydroxy-2-succinyl-cyclohex-3-ene-1-carboxylate + CO2 [RHEA:25593]
  Cofactors: Mg(2+), Mn(2+), thiamine diphosphate
  Evidence for the pathway: by sequence model
Step 5 of 7: 2-succinylbenzoate--CoA ligase, gene menE (Bcer98_3490), UniProt A7GU88, EC 6.2.1.26
  2-succinylbenzoate + ATP + CoA = 2-succinylbenzoyl-CoA + AMP + diphosphate [RHEA:17009]
  Evidence for the pathway: by sequence model
